Toluene (anaerobic) degradation pathway (EAWAG Biocatalysis/Biodegradation Database)

Toluene Pathway Map
(Anaerobic)
Toluene is one of the most water soluble aromatic hydrocarbons. Anaerobic toluene mineralization under denitrifying conditions was demonstrated for pure bacterial cultures. This page shows only its anaerobic pathway. The aerobic degradation of toluene is documented elsewhere in the UM-BBD. Anaerobic toluene mineralization is assumed to proceed via benzoate (benzoyl-CoA) as intermediate. The following tentative pathway for anaerobic toluene oxidation to benzoate (benzoyl-CoA) was compiled from Beller and Spormann 1997, J. Bacteriol. 179 (3): 670-676 and Biegert et al. 1996, Eur. J. Biochem. 238 (3):661-668. In vitro studies were conducted using Azoarcus sp. strain T and Thauera aromatica, respectively.
In these studies, benzylsuccinate, E-phenylitaconate, and benzoyl-CoA (benzoate) were identified as intermediates in anaerobic toluene metabolism. Oxidation of benzylsuccinate to E-phenylitaconate is dependent on CoA (succinyl-CoA), suggesting that the true metabolic intermediates may be benzylsuccinyl-CoA and E-phenylitaconyl-CoA. Compounds in brackets were not identified yet but were postulated based on other experiments. Reversibility of individual reactions involved has not been addressed. Activity of E-phenylitaconyl-CoA hydratase was not demonstrated directly.
Organisms known to start this pathway: Azoarcus sp. T; Thauera aromatica.

Reactions in order from the starting compound:
1. benzylsuccinate synthase (EC 4.1.99.11): Toluene (Cc1ccccc1) + Fumarate ([O-]C(=O)\C=C\C([O-])=O) => Benzylsuccinate ([O-]C(=O)CC(Cc1ccccc1)C([O-])=O); rule bt0270: Aromatic methyl derivative + fumarate to Aromatic methylsuccinate derivative; reference: Beller HR, Spormann AM. J Bacteriol (1997) 179(3): 670-6.
2. benzylsuccinate CoA-transferase (EC 2.8.3.15): Benzylsuccinate ([O-]C(=O)CC(Cc1ccccc1)C([O-])=O) + Succinyl-CoA => Benzylsuccinyl-CoA (CC(C)(COP(O)(=O)OP(O)(=O)OCC1OC(C(O)C1OP(O)(O)=O)n1cnc2c(N)ncnc12)C(O)C(=O)NCCC(=O)NCCSC(=O)C(CC([O-])=O)Cc1ccccc1) + Succinate; reference: Beller HR, Spormann AM. J Bacteriol (1997) 179(3): 670-6.
3. benzylsuccinyl-CoA dehydrogenase (EC 1.3.8.3): Benzylsuccinyl-CoA (CC(C)(COP(O)(=O)OP(O)(=O)OCC1OC(C(O)C1OP(O)(O)=O)n1cnc2c(N)ncnc12)C(O)C(=O)NCCC(=O)NCCSC(=O)C(CC([O-])=O)Cc1ccccc1) + FAD => E-Phenylitaconyl-CoA (CC(C)(COP(O)(=O)OP(O)(=O)OCC1OC(C(O)C1OP(O)(O)=O)n1cnc2c(N)ncnc12)C(O)C(=O)NCCC(=O)NCCSC(=O)C(\CC([O-])=O)=C\c1ccccc1) + FADH2; rule bt0213: Benzylsuccinyl-CoA derivative to E-Phenylitaconyl-CoA derivative; reference: Beller HR, Spormann AM. J Bacteriol (1997) 179(3): 670-6.
4. E-phenylitaconyl-CoA hydratase (EC 4.2.1.-): E-Phenylitaconyl-CoA (CC(C)(COP(O)(=O)OP(O)(=O)OCC1OC(C(O)C1OP(O)(O)=O)n1cnc2c(N)ncnc12)C(O)C(=O)NCCC(=O)NCCSC(=O)C(\CC([O-])=O)=C\c1ccccc1) + H2O => (Hydroxymethylphenyl)succinyl-CoA (CC(C)(COP(O)(=O)OP(O)(=O)OCC1OC(C(O)C1OP(O)(O)=O)n1cnc2c(N)ncnc12)C(O)C(=O)NCCC(=O)NCCSC(=O)C(CC([O-])=O)C(O)c1ccccc1); rule bt0021: 1-Oxo 2- or 3-ene derivative to 1-Oxo-3-hydroxy derivative; reference: Beller HR, Spormann AM. J Bacteriol (1997) 179(3): 670-6.
5. no enzyme named: (Hydroxymethylphenyl)succinyl-CoA (CC(C)(COP(O)(=O)OP(O)(=O)OCC1OC(C(O)C1OP(O)(O)=O)n1cnc2c(N)ncnc12)C(O)C(=O)NCCC(=O)NCCSC(=O)C(CC([O-])=O)C(O)c1ccccc1) => Succinyl-CoA (CC(C)(COP(O)(=O)OP(O)(=O)OCC1OC(C(O)C1OP(O)(O)=O)n1cnc2c(N)ncnc12)C(O)C(=O)NCCC(=O)NCCSC(=O)CCC([O-])=O) + Benzoyl-CoA (CC(C)(COP(O)(=O)OP(O)(=O)OCC1OC(C(O)C1OP(O)(O)=O)n1cnc2c(N)ncnc12)C(O)C(=O)NCCC(=O)NCCSC(=O)c1ccccc1); rule bt0002: secondary Alcohol to Ketone; rule bt0161: 3-Ketoacetyl-CoA derivative to CoA thioester + Acetyl-CoA; reference: Beller HR, Spormann AM. J Bacteriol (1997) 179(3): 670-6.

Text map:
                           Toluene
                    Azoarcus sp. strain T
                      Thauera aromatica
                              |
      ----------->Fumarate--->|
      |                       |  benzylsuccinate
      |                       |  synthase
      |                       |
      |                       |
      |                       V
      |               Benzylsuccinate
      |                       |
      |                       | succinyl-CoA:
      |                       | benzylsuccinate
      |                       | CoA-transferase
      |                       |
      |                       V
      |              Benzylsuccinyl-CoA
      |                       |
      |                       | benzylsuccinyl-CoA
      |                       | dehydrogenase
      |                       |
      |                       V
      |               E-phenylitaconyl-CoA
      |                       |
      |                       | E-phenylitaconyl-CoA
      |                       | hydratase
      |                       |
      |                       V
      |          [(Hydroxymethylphenyl)succinyl-CoA]
      |                       |
      |                       |
      |                       V
      |                       |
      |                       | E
      |                       V
      |                       |
      ^                      /|
      |                     / |
      |                    /  |
      |                   V   |
      -------[Succinyl-CoA]   |
                              |
                              V
                          Benzoyl-CoA
                              |
                              |
                              |
                              v
                           to the
                     Anaerobic Benzoate
                           Pathway